formaldehyde catabolic process (GO:0046294), cellular detoxification of nitrogen compound (GO:0070458) (SPLIT)
GO-CAM causal activity model. Organism: Schizosaccharomyces pombe.

Activities:
1. S-(hydroxymethyl)glutathione synthase activity, enabled by SPAC29B12.13 [GO_REF:0000050]
   glutathionate(1-) (located in cytosol) + formaldehyde (located in cytosol) => S-(hydroxymethyl)glutathione(1-) (located in cytosol) [GO_REF:0000050]
   occurs in: cytosol [PMID 16823372]
   part of: formaldehyde catabolic process [GO_REF:0000050]

2. S-(hydroxymethyl)glutathione dehydrogenase [NAD(P)+] activity, enabled by fmd2 [GO_REF:0000050]
   S-(hydroxymethyl)glutathione(1-) (located in cytosol) => S-formylglutathione (located in cytosol) [GO_REF:0000050]
   part of: formaldehyde catabolic process [GO_REF:0000111]

3. S-(hydroxymethyl)glutathione dehydrogenase (NAD+) activity, enabled by fmd1 [GO_REF:0000024, GO_REF:0000116]
   S-formylglutathione (located in cytosol) => S-(hydroxymethyl)glutathione(1-) (located in cytosol) [GO_REF:0000024, GO_REF:0000116]
   occurs in: cytosol [GO_REF:0000033, PMID 16823372]
   part of: formaldehyde catabolic process [GO_REF:0000002, GO_REF:0000033]

4. S-(hydroxymethyl)glutathione dehydrogenase (NAD+) activity, enabled by fmd3 [GO_REF:0000116]
   S-(hydroxymethyl)glutathione(1-) (located in cytosol) => S-formylglutathione (located in cytosol) [GO_REF:0000024, GO_REF:0000116]
   occurs in: cytosol [GO_REF:0000033, PMID 16823372]
   part of: formaldehyde catabolic process [GO_REF:0000002, GO_REF:0000033]

5. S-formylglutathione hydrolase activity, enabled by protein
   input: S-formylglutathione (located in cytosol)
   occurs in: cytosol
   part of: formaldehyde catabolic process

6. nitric oxide dioxygenase [NAD(P)H] activity, enabled by yhb1 [GO_REF:0000003, GO_REF:0000033, GO_REF:0000116]
   nitric oxide (located in cytosol) => nitrate [GO_REF:0000003, GO_REF:0000033, GO_REF:0000116]
   occurs in: cytosol [PMID 16823372]
   part of: cellular detoxification of nitrogen compound [GO_REF:0000111]

7. S-nitrosoglutathione reductase (NADPH) activity, enabled by fmd2 [PMID 26645666]
   S-nitrosoglutathione (located in cytosol) => S-(hydroxysulfenamide)glutathione(1-) [PMID 26645666]
   occurs in: cytosol [GO_REF:0000111]
   part of: cellular detoxification of nitrogen compound [PMID 26645666]

Gene products: SPAC29B12.13, fmd1, fmd2, fmd3, yhb1